Pathway figure: Brain as an insulin-sensitive metabolic organ
Paper: The brain as an insulin-sensitive metabolic organ. Joshua L. Milstein, et al. Mol Metab. 2021 Oct;52:101234. PMC8513144, F1
Possible Homo sapiens genes, matched automatically to the figure's text: IRS1, IRS2, IGF1, MTOR, RICTOR, PDK1, NRF1
Possible Mus musculus genes, matched automatically to the figure's text: hs, Irs1, Irs2, Igf1, Mtor, Rictor, Pdk1, Nrf1

Caption: Insulin signaling and mitochondria. Binding of insulin and IGF1 to IR and IGF1R homo- and heterodimers (also known as hybrid receptors) initiates a signaling cascade that activates IRS1/2 and PI3K, which in turn activates mTORC2 and Akt. Both mTORC2 and Akt inhibit FoxO1 to prevent the transcription of HO-1. Activation of mTORC1 by Akt and amino acids promotes lipid and protein synthesis as well as mitochondrial metabolism and biogenesis through the PGC1α-NRF1/2 pathway. Akt: protein kinase B, FOXO1: forkhead box O1, HO: 1-heme oxygenase-1, IGF1: insulin-like growth factor 1, IRS1/2: insulin receptor substrate 1/2, mTORC1/2: mammalian target of rapamycin complex I/2, NRF1/2: nuclear respiratory factor 1/2, PGC1α: peroxisome-proliferator activated receptor coactivator-1α, PI3K: phosphatidylinositol 3-kinase.
